Ring1 (MGI:MGI:1101770)
Organism: Mus musculus
Type: Gene Ontology causal activity model

Annotated activities:
- Ring1 has chromatin binding; input Hoxb8 [PMID 16687444]
- Ring1 acts causally upstream of or within anterior/posterior pattern specification (occurs in L1 vertebra) [PMID 16624538]
- Ring1 acts causally upstream of or within anterior/posterior pattern specification (occurs in T10 vertebra) [PMID 16624538]
- Ring1 acts causally upstream of or within anterior/posterior pattern specification (occurs in axial skeleton) [PMID 11060235]
- Ring1 acts causally upstream of or within anterior/posterior pattern specification (occurs in T8 vertebra) [PMID 16624538]
- Ring1 acts causally upstream of or within camera-type eye morphogenesis [PMID 16624538]
- Ring1 acts causally upstream of or within, positive effect (+) chromatin organization [PMID 16359901]
- Ring1 acts causally upstream of or within negative regulation of DNA-templated transcription [PMID 9312051]
- Ring1 has protein binding; input Zfp42 [PMID 21530438]
- Ring1 has protein binding; input Yy1 [PMID 21530438]
- Ring1 has protein binding; input Yy2 [PMID 21530438]
- Ring1 has ubiquitin-protein transferase activator activity; input Rnf2 [PMID 16359901]
Other statements:
- Ring1 (located in nuclear body) [PMID 12183370]
- Ring1 (located in sex chromatin) [PMID 15525528]
- Ring1 (part of PRC1 complex) [PMID 16359901]
- Ring1 (part of PcG protein complex) [PMID 9312051]